MNXR182255: sucrose-UDP glucosyltransferase

Reaction: CDP + sucrose + H(+) = beta-D-fructopyranose + CDP-alpha-D-glucose
Mass and charge balanced.
EC numbers: 2.4.1.13 (sucrose synthase)

The same reaction in each source database:
- ModelSEED rxn37268 (sucrose-UDP glucosyltransferase; NDP-glucose:D-fructose 2-alpha-D-glucosyltransferase; RXN-6222.c.metaexp.CDP_CDP-D-GLUCOSE_CPD-10726; UDPglucose-fructose glucosyltransferase; sucrose synthase; sucrose synthetase; sucrose-uridine diphosphate glucosyltransferase; uridine diphosphoglucose-fructose glucosyltransferase): CDP-glucose + beta-D-fructopyranose = Sucrose + CDP
